Pathway figure: MIR-based mechanisms for CO and mcJMs formation
Paper: Multi-Invasion-Induced Rearrangements as a Pathway for Physiological and Pathological Recombination. Aurèle Piazza, et al. Bioessays. 2018 May;40(5):e1700249-e1700249. PMC6072258, F4

Caption: MIR-based mechanisms for CO and mcJMs formation. A) The DSBR model for CO formation. Colored arrows indicate the two possible orientations for dHJ cleavage resulting in a CO. Dotted strands result from DNA synthesis. The green bars represent the CO region, which in both cases encompass the DSB site (dotted black line). B) Examples of MIR1- (left) and MIR2-based (right) mechanisms for NCO and CO formation upon inter-sister MI. The two initial DSB ends (a and b) and the two DSB ends generated upon MIR (c and d) are labeled. The particular outcome of their repair depends (i) on the relative timing of formation and processing of the “c” and “d” DSBs, and (ii) the specific template and repair pathway employed. Additional examples of inter-homolog events and the various repair outcomes of downstream DSBs are depicted in , Supporting Information. Orange bars denote gapped regions prone to gene conversion. Dotted strands result from DNA synthesis. The green bars represent the CO regions, which never encompass the DSB site (dotted black line). The outcome description follows the nomenclature of Ref. []. C) Example of tri-parental mcJMs formation from an inter-homolog MI precursor. The template switches can readily occur upon DNA strand exchange junctions migration towards the DNA synthesis direction. All strands are in the parental configurations. Dotted strands result from DNA synthesis. Double-headed arrows indicate equivalence of the intermediates.
